EC 4.4.1.11: methionine gamma-lyase (BRENDA) (part 2 of 5)
Reaction: L-methionine + H2O = methanethiol + NH3 + 2-oxobutanoate

Manukhov, I.V.; Mamaeva, D.V.; Rastorguev, S.M.; Faleev, N.G.; Morozova, E.A.; Demidkina, T.V.; Zavilgelsky, G.B. A gene encoding L-methionine gamma-lyase is present in Enterobacteriaceae family genomes: identification and characterization of Citrobacter freundii L-methionine gamma-lyase (2005), J. Bacteriol., 187, 3889-3893.
Organisms: Citrobacter freundii, Citrobacter freundii ATCC 29063
Protein: megL (Q84AR1) (ATCC29063) [Citrobacter freundii, Citrobacter freundii ATCC 29063]
Natural substrates and products: L-methionine + H2O -> methanethiol + NH3 + 2-oxobutanoate [Citrobacter freundii, Citrobacter freundii ATCC 29063]
Substrates and products: DL-homocysteine + H2O -> hydrogen sulfide + NH3 + 2-oxobutanoate [Citrobacter freundii, Citrobacter freundii ATCC 29063]; L-cysteine + H2O -> sulfide + NH3 + pyruvate [Citrobacter freundii, Citrobacter freundii ATCC 29063]; L-ethionine + H2O -> ethanethiol + NH3 + 2-oxobutanoate [Citrobacter freundii, Citrobacter freundii ATCC 29063]; S-benzyl-L-cysteine + H2O -> thiobenzyl alcohol + NH3 + 2-oxopropanoate [Citrobacter freundii, Citrobacter freundii ATCC 29063]; S-ethyl-L-cysteine + H2O -> ethanethiol + NH3 + 2-oxopropanoate [Citrobacter freundii]; S-methyl-L-cysteine + H2O -> methanethiol + NH3 + 2-oxopropanoate [Citrobacter freundii]
KM: 0.16 mM for L-cysteine (recombinant enzyme) [Citrobacter freundii]; 0.17 mM for S-ethyl-L-cysteine (recombinant enzyme) [Citrobacter freundii]; 0.18 mM for L-cysteine (wild-type) [Citrobacter freundii]; 0.18 mM for S-Benzyl-L-cysteine (recombinant enzyme) [Citrobacter freundii]; 0.19 mM for S-Benzyl-L-cysteine (wild-type) [Citrobacter freundii]; 0.49 mM for S-ethyl-L-cysteine (wild-type) [Citrobacter freundii]; 0.54 mM for L-ethionine (recombinant enzyme) [Citrobacter freundii]; 0.56 mM for L-ethionine (wild-type) [Citrobacter freundii]; 0.61 mM for S-methyl-L-cysteine (wild-type) [Citrobacter freundii]; 0.7 mM for L-methionine (wild-type) [Citrobacter freundii]; 0.7 mM for L-methionine (recombinant enzyme) [Citrobacter freundii]; 0.71 mM for S-methyl-L-cysteine (recombinant enzyme) [Citrobacter freundii]; 0.97 mM for DL-homocysteine (recombinant enzyme) [Citrobacter freundii]; 1.1 mM for DL-homocysteine (wild-type) [Citrobacter freundii]
kcat: 2.24 s-1 for L-cysteine (wild-type) [Citrobacter freundii]; 2.33 s-1 for L-cysteine (recombinant enzyme) [Citrobacter freundii]; 4.6 s-1 for S-methyl-L-cysteine (recombinant enzyme) [Citrobacter freundii]; 5.03 s-1 for S-ethyl-L-cysteine (recombinant enzyme) [Citrobacter freundii]; 5.1 s-1 for DL-homocysteine (wild-type) [Citrobacter freundii]; 5.97 s-1 for S-methyl-L-cysteine (wild-type) [Citrobacter freundii]; 6.2 s-1 for L-ethionine (wild-type) [Citrobacter freundii]; 6.2 s-1 for L-methionine (recombinant enzyme) [Citrobacter freundii]; 6.5 s-1 for L-methionine (wild-type) [Citrobacter freundii]; 6.78 s-1 for L-ethionine (recombinant enzyme) [Citrobacter freundii]; 6.8 s-1 for S-ethyl-L-cysteine (wild-type) [Citrobacter freundii]; 8.16 s-1 for S-Benzyl-L-cysteine (recombinant enzyme) [Citrobacter freundii]; 8.51 s-1 for DL-homocysteine (recombinant enzyme) [Citrobacter freundii]; 10.9 s-1 for S-Benzyl-L-cysteine (wild-type) [Citrobacter freundii]
Specific activity: 10 µmol/min/mg (purified enzyme) [Citrobacter freundii]
Molecular weight: 43000-45000 Da (SDS-PAGE) [Citrobacter freundii]
Cloning: expression in Escherichia coli [Citrobacter freundii]
Names used: L-methionine gamma-lyase [Citrobacter freundii]; MGL [Citrobacter freundii]

Nikulin, A.; Revtovich, S.; Morozova, E.; Nevskaya, N.; Nikonov, S.; Garber, M.; Demidkina, T. High-resolution structure of methionine gamma-lyase from Citrobacter freundii (2008), Acta Crystallogr. Sect. D, 64, 211-218.
Organisms: Citrobacter freundii
Cofactors: pyridoxal 5'-phosphate
Subunits: tetramer (crystallization data. Tetramer with four active sites, each active site is formed by aminoacid residues from two subunits and contains pyridoxal 5'-phosphate)
Crystal structure: at 1.35 A resolution

Sato, D.; Yamagata, W.; Kamei, K.; Nozaki, T.; Harada, S. Expression, purification and crystallization of L-methionine gamma -lyase 2 from Entamoeba histolytica (2006), Acta Crystallogr. Sect. F, F62, 1034-1036.
Organisms: Entamoeba histolytica
Protein: metg (Q86D27) (isoform ehMGL2)
Subunits: x * 43100, calculated
Molecular weight: 43100 Da (x * 43100, calculated)
Crystal structure: space group P212121
Cloning: expression in Escherichia coli

Martinez-Cuesta, M.C.; Pelaez, C.; Eagles, J.; Gasson, M.J.; Requena, T.; Hanniffy, S.B. YtjE from Lactococcus lactis IL1403 Is a C-S lyase with alpha, gamma-elimination activity toward methionine (2006), Appl. Environ. Microbiol., 72, 4878-4884.
Organisms: Lactococcus lactis, Lactococcus lactis IL1403
Substrates and products: L-cystathionine + H2O -> ? [Lactococcus lactis, Lactococcus lactis IL1403]; L-methionine + H2O -> methanethiol + NH3 + 2-oxobutanoate [Lactococcus lactis, Lactococcus lactis IL1403]
Activators (+): EDTA (1 mM, 115% of initial activity) [Lactococcus lactis]
Inhibitors (-): 3-methyl-2-benzothiazonlinone hydrazone (1 mM, 23.6% residual activity) [Lactococcus lactis]; hydroxylamine (1 mM, 1.42% residual activity) [Lactococcus lactis]; iodoacetic acid (1 mM, 24.1% residual activity) [Lactococcus lactis]; NaCl (0.4% wt/vol, 78% residual activity) [Lactococcus lactis]
Cloning: expression in Escherichia coli [Lactococcus lactis]
Names used: YtjE [Lactococcus lactis]

Manukhov, I.V.; Mamaeva, D.V.; Morozova, E.A.; Rastorguev, S.M.; Faleev, N.G.; Demidkina, T.V.; Zavilgelsky, G.B. L-methionine gamma-lyase from Citrobacter freundii: cloning of the gene and kinetic parameters of the enzyme (2006), Biochemistry (Moscow), 71, 361-369.
Organisms: Citrobacter freundii
Substrates and products: DL-homocysteine + H2O -> hydrogen sulfide + NH3 + 2-oxobutanoate; DL-homoserine + H2O -> NH3 + 2-oxobutanoate; L-cysteine -> 2-oxopropanoate + NH3 + H2S; L-Gly(vinyl) + H2O -> ?; L-methionine -> methanethiol + NH3 + 2-oxobutanoate; S-benzyl-L-cysteine + H2O -> thiobenzyl alcohol + NH3 + 2-oxopropanoate; S-ethyl-L-cysteine + H2O -> ethanethiol + NH3 + 2-oxopropanoate; S-ethyl-L-homocysteine + H2O -> ethanethiol + NH3 + 2-oxobutanoate; S-methyl-L-cysteine + H2O -> methanethiol + NH3 + 2-oxopropanoate
KM: 0.16 mM for L-cysteine (30°C, pH 8.0); 0.17 mM for S-ethyl-L-cysteine (30°C, pH 8.0); 0.18 mM for S-Benzyl-L-cysteine (30°C, pH 8.0); 0.5 mM for S-ethyl-L-homocysteine (30°C, pH 8.0); 0.7 mM for L-methionine (30°C, pH 8.0); 0.71 mM for S-methyl-L-cysteine (30°C, pH 8.0); 1 mM for DL-homocysteine (30°C, pH 8.0); 6.7 mM for L-Gly(vinyl) (30°C, pH 8.0); 56.5 mM for DL-homoserine (30°C, pH 8.0)
kcat: 0.5 s-1 for DL-homoserine (30°C, pH 8.0); 1.9 s-1 for L-Gly(vinyl) (30°C, pH 8.0); 2.3 s-1 for L-cysteine (30°C, pH 8.0); 4.6 s-1 for S-methyl-L-cysteine (30°C, pH 8.0); 5 s-1 for S-ethyl-L-cysteine (30°C, pH 8.0); 6.2 s-1 for L-methionine (30°C, pH 8.0); 6.8 s-1 for S-ethyl-L-homocysteine (30°C, pH 8.0); 8.2 s-1 for S-Benzyl-L-cysteine (30°C, pH 8.0); 8.5 s-1 for DL-homocysteine (30°C, pH 8.0)
Cloning: expression in Escherichia coli
Application: synthesis (presence of a hybrid plasmid in Escherichia coli K12 containing the enzyme gene leads to a decrease in efficiciency of EcoKI restriction)

Sato, D.; Yamagata, W.; Harada, S.; Nozaki, T. Kinetic characterization of methionine gamma-lyases from the enteric protozoan parasite Entamoeba histolytica against physiological substrates and trifluoromethionine, a promising lead compound against amoebiasis (2008), FEBS J., 275, 548-560.
Organisms: Entamoeba histolytica
Protein: metg (Q86D27), metg (Q86D28) (metg (Q86D27): isoform ehMGL2; metg (Q86D28): isoform ehMGL1)
Substrates and products: DL-homocysteine + H2O -> hydrogen sulfide + NH3 + 2-oxobutanoate; L-cysteine + H2O -> sulfide + NH3 + pyruvate; L-methionine + H2O -> methanethiol + NH3 + 2-oxobutanoate; under normal conditions, isoform ehMGL1 is involved in degradation of L-methionine; under normal conditions, isoform ehMGL2 is not involved degradation of L-methionine; O-acetyl-L-serine + H2O -> 2-oxopropanoate + NH3 + acetate; trifluoromethionine + H2O -> trifluoromethanethiol + NH3 + 2-oxobutanoate
KM: 0.1 mM for trifluoromethionine (wild-type ehMGL1, pH 7.0, 37°C); 0.19 mM for L-methionine (mutant C110G, pH 7.0, 37°C); 0.29 mM for trifluoromethionine (mutant Y111F, pH 7.0, 37°C); 0.34 mM for L-cysteine (mutant C110G, pH 7.0, 37°C); 0.46 mM for L-cysteine (mutant C110S, pH 7.0, 37°C); 0.57 mM for trifluoromethionine (mutant Y108F, pH 7.0, 37°C); 0.61 mM for L-methionine (wild-type ehMGL1, pH 7.0, 37°C); 0.64 mM for L-cysteine (wild-type ehMGL1, pH 7.0, 37°C); 0.72 mM for L-methionine (mutant C110S, pH 7.0, 37°C); 0.83 mM for trifluoromethionine (mutant R55A, pH 7.0, 37°C); 0.92 mM for trifluoromethionine (wild-type ehMGL2, pH 7.0, 37°C); 1.01 mM for L-cysteine (mutant Y108F, pH 7.0, 37°C); 1.47 mM for DL-homocysteine (wild-type ehMGL2, pH 7.0, 37°C); 1.62 mM for trifluoromethionine (mutant R58A, pH 7.0, 37°C); 1.7 mM for L-cysteine (wild-type ehMGL2, pH 7.0, 37°C); 3.03 mM for DL-homocysteine (wild-type ehMGL1, pH 7.0, 37°C); 3.58 mM for L-methionine (wild-type ehMGL2, pH 7.0, 37°C); 5.45 mM for trifluoromethionine (mutant C113S, pH 7.0, 37°C); 6.28 mM for O-acetyl-L-serine (wild-type ehMGL1, pH 7.0, 37°C); 15.12 mM for L-methionine (mutant C113S, pH 7.0, 37°C); 52.33 mM for O-acetyl-L-serine (wild-type ehMGL2, pH 7.0, 37°C)
kcat: 0.057-0.65 s-1 for DL-homocysteine (wild-type ehMGL2, pH 7.0, 37°C); 0.24 s-1 for trifluoromethionine (mutant C113S, pH 7.0, 37°C); 0.36 s-1 for L-methionine (mutant C110G, pH 7.0, 37°C); 0.47 s-1 for L-methionine (mutant C113S, pH 7.0, 37°C); 0.67 s-1 for L-cysteine (mutant Y108F, pH 7.0, 37°C); 0.78 s-1 for L-cysteine (mutant C110S, pH 7.0, 37°C); 0.8 s-1 for L-cysteine (wild-type ehMGL2, pH 7.0, 37°C); 0.81 s-1 for trifluoromethionine (wild-type ehMGL1, pH 7.0, 37°C); 0.93 s-1 for L-methionine (mutant C110S, pH 7.0, 37°C); 0.97 s-1 for trifluoromethionine (wild-type ehMGL2, pH 7.0, 37°C); 1.01 s-1 for L-cysteine (mutant C110G, pH 7.0, 37°C); 1.11 s-1 for L-methionine (wild-type ehMGL2, pH 7.0, 37°C); 1.19 s-1 for trifluoromethionine (mutant R58A, pH 7.0, 37°C); 1.26 s-1 for trifluoromethionine (mutant R55A, pH 7.0, 37°C); 1.59 s-1 for L-cysteine (wild-type ehMGL1, pH 7.0, 37°C); 1.74 s-1 for O-acetyl-L-serine (wild-type ehMGL1, pH 7.0, 37°C); 1.82 s-1 for L-methionine (wild-type ehMGL1, pH 7.0, 37°C); 2.22 s-1 for trifluoromethionine (mutant Y108F, pH 7.0, 37°C); 3.13 s-1 for DL-homocysteine (wild-type ehMGL1, pH 7.0, 37°C); 3.91 s-1 for DL-homocysteine (wild-type ehMGL1, pH 7.0, 37°C); 5.8 s-1 for trifluoromethionine (mutant Y111F, pH 7.0, 37°C); 6.22 s-1 for O-acetyl-L-serine (wild-type ehMGL2, pH 7.0, 37°C); 10.56 s-1 for DL-homocysteine (wild-type ehMGL2, pH 7.0, 37°C); 17.46 s-1 for trifluoromethionine (wild-type ehMGL2, pH 7.0, 37°C)
Variants: C110G (decrease in kcat values for both L-methionine and L-cysteine); C110S (slightly reduced catalytic activites); C113G (20% increase in activity with L-methionine); C113S (reduced catalytic activites); R55A (decrease in catalytic activity); R58A (complete loss of activity); Y108F (almost 100% reduction in alpha-gamma-elimination of both L-methionine and homocysteine); Y111F (about 80% reduction in alpha-gamma-elimination of both L-methionine and homocysteine)

Vermeij, P.; Kertesz, M.A. Pathways of assimilative sulfur metabolism in Pseudomonas putida (1999), J. Bacteriol., 181, 5833-5837.
Organisms: Pseudomonas aeruginosa, Pseudomonas putida, Pseudomonas putida S-313
Substrates and products: L-methionine -> methanethiol + NH3 + 2-oxobutanoate [Pseudomonas aeruginosa, Pseudomonas putida, Pseudomonas putida S-313]

Kudou, D.; Misaki, S.; Yamashita, M.; Tamura, T.; Takakura, T.; Yoshioka, T.; Yagi, S.; Hoffman, R.M.; Takimoto, A.; Esaki, N.; Inagaki, K. Structure of the antitumour enzyme L-methionine gamma-lyase from Pseudomonas putida at 1.8 A resolution (2007), J. Biochem., 141, 535-544.
Organisms: Pseudomonas putida
Protein: mdeA (P13254)
Cofactors: pyridoxal 5'-phosphate
Variants: C116S (9% of wild-type activity); C116T (40% of wild-type activity); F128C (112% of wild-type activity); G9C/D385C (46% of wild-type activity); L341H (9% of wild-type activity); R61A (1% of wild-type activity); R61E (no activity); R61F (2% of wild-type activity); S248C (131% of wild-type activity)
Crystal structure: 1.8 A resolution. Residues Y59 and R61 of neighbouring subunits contact the phosphate group of pyridoxal 5-phosphate. Residues K240, D241 and R61 of one partner monomer and Y114 and C116 of the other form a hydrogen-bond network in the active site

Kim, A.; Oh, J.H.; Park, J.M.; Chung, A.S. Methylselenol generated from selenomethionine by methioninase downregulates integrin expression and induces caspase-mediated apoptosis of B16F10 melanoma cells (2007), J. Cell. Physiol., 212, 386-400.
Organisms: Mus musculus
Protein: commercial product
Source tissue: B16-F10 cell
Application: medicine (combined treatment of B16-F10 melanoma cells with selenomethionine and L-methionine gamma-lyase added to culture medium decreases expression of integrins alpha4, beta1, alphany and beta3 and inhibits melanoa-extracellular matrix adhesion. Caspase-mediated apoptosis is induced following loss of cell adherence)

Zhao, R.; Domann, F.E.; Zhong, W. Apoptosis induced by selenomethionine and methioninase is superoxide mediated and p53 dependent in human prostate cancer cells (2006), Mol. Cancer Ther., 5, 3275-3284.
Organisms: Homo sapiens
Source tissue: LNCaP cell (prostate cancer cell); PC-3 cell; prostate
Application: medicine (wild-type p53-expressing LNCaP human prostate cancer cells are more sensitive to cotreatment with selenomethionine and methionine gamma-lyase than p53-null PC3 human prostate cancer cells. Selenomethionine and and methionine gamma-lyase co-treatment significantly increases levels of superoxide and apoptosis in LNCaP cells. Cotreatment selenomethionine and methionine gamma-lyase results in increased levels of phosphorylated p53, total p53, Bax, and p21Waf1 proteins. LNCaP cells treated with selenomethionine and methionine gamma-lyase also show p53 translocation to mitochondria, decreased mitochondrial membrane potential, cytochrome c release into the cytosol, and activation of caspase 9. The effects selenomethionine and methionine gamma-lyase are suppressed by pre-treatment with a synthetic superoxide dismutase mimic or by knockdown of p53 via RNA interference)

Goyer, A.; Collakova, E.; Shachar-Hill, Y.; Hanson, A.D. Functional characterization of a methionine gamma-lyase in Arabidopsis and its implication in an alternative to the reverse trans-sulfuration pathway (2007), Plant Cell Physiol., 48, 232-242.
Organisms: Arabidopsis thaliana
Substrates and products: L-ethionine + H2O -> ethanethiol + NH3 + 2-oxobutanoate; L-homocysteine + H2O -> hydrogen sulfide + NH3 + 2-oxobutanoate; L-methionine + H2O -> methanethiol + NH3 + 2-oxobutanoate; no substrate: L-cysteine; selenomethionine + H2O -> methylselenol + NH3 + 2-oxobutanoate
Cofactors: pyridoxal 5'-phosphate
Source tissue: leaf (expression is increased 2.5fold by growth on low sulfate medium); expression in aerial organs; root
Variants: overexpression in Escherichia coli allows growth on L-methionine as sole nitrogen source and confers a high rate of methanethiol emission. Knock-out of gene significantly increases leaf methionine content and leaf and root S-methylmethionine content in Arabidopsis plants
Cloning: expression in Escherichia coli
Application: environmental protection (enzyme is not an important source of volatile methanethiol)

Rebeille, F.; Jabrin, S.; Bligny, R.; Loizeau, K.; Gambonnet, B.; Van Wilder, V.; Douce, R.; Ravanel, S. Methionine catabolism in Arabidopsis cells is initiated by a gamma-cleavage process and leads to S-methylcysteine and isoleucine syntheses (2006), Proc. Natl. Acad. Sci. USA, 103, 15687-15692.
Organisms: Arabidopsis thaliana
Protein: expression of enzyme is induced in response to high methionine levels
Natural substrates and products: L-methionine + H2O -> methanethiol + NH3 + 2-oxobutanoate (product: part of the methanethiol produced can react with an activated form of serine to produce S-methylcysteine. Product 2-oxobutanoate enters the papthway of Ile synthesis in plastids)
Substrates and products: L-methionine + H2O -> methanethiol + NH3 + 2-oxobutanoate (product: part of the methanethiol produced can react with an activated form of serine to produce S-methylcysteine)
KM: 10.6 mM for L-methionine (pH 7.2, 30°C)
Localisation: cytosol
Post-translational modification: sequence contains no targeting signal
Subunits: x * 47820, calculated, x * 48000, SDS-PAGE
Molecular weight: 47820 Da (x * 47820, calculated, x * 48000, SDS-PAGE); 48000 Da (x * 47820, calculated, x * 48000, SDS-PAGE)

Sato, D.; Karaki, T.; Shimizu, A.; Kamei, K.; Harada, S.; Nozaki, T. Crystallization and preliminary X-ray analysis of L-methionine gamma-lyase 1 from Entamoeba histolytica (2008), Acta Crystallogr. Sect. F, 64, 697-699.
Organisms: Entamoeba histolytica
Protein: metg (Q86D28)
Substrates and products: L-methionine + H2O -> methanethiol + NH3 + 2-oxobutanoate
Cofactors: pyridoxal 5'-phosphate
Subunits: tetramer (x-ray crystallography)
Crystal structure: sitting drop vapour diffusion method, using 1.8 M ammonium sulfate, 0.1 M cacodylate buffer pH 6.2, 0.1 M lithium citrate, and 0.01 M betaine
Cloning: expressed in Escherichia coli BL21 Star (DE3) cells
Purification: GSTrap HP column chromatography and Sephacryl S-300 gel filtration
Names used: L-methionine gamma-lyase 1; MGL

Kudou, D.; Misaki, S.; Yamashita, M.; Tamura, T.; Esaki, N.; Inagaki, K. The role of cysteine 116 in the active site of the antitumor enzyme L-methionine gamma-lyase from Pseudomonas putida (2008), Biosci. Biotechnol. Biochem., 72, 1722-1730.
Organisms: Pseudomonas putida
Protein: mdeA (P13254)
Substrates and products: beta-chloro-L-alanine + H2O -> ?; DL-homocysteine + H2O -> hydrogen sulfide + NH3 + 2-oxobutanoate (highest substrate specificity for DL-homocysteine); L-cysteine + H2O -> sulfide + NH3 + pyruvate; L-ethionine + H2O -> ethanethiol + NH3 + 2-oxobutanoate; L-methionine + H2O -> methanethiol + NH3 + 2-oxobutanoate; no activity with O-phospho-L-serine; O-acetyl-L-serine + H2O -> 2-oxopropanoate + NH3 + acetate (weak activity); O-succinyl-L-homoserine + H2O -> ? (weak activity); S-ethyl-L-cysteine + H2O -> ethanethiol + NH3 + 2-oxopropanoate (weak activity); S-methyl-L-cysteine + H2O -> methanethiol + NH3 + 2-oxopropanoate (weak activity)
Cofactors: pyridoxal 5'-phosphate
Inhibitors (-): propargylglycine
KM: 0.11 mM for L-methionine (mutant enzyme C116S, at 37°C); 0.12 mM for L-cysteine (mutant enzyme C116S, at 37°C); 0.24 mM for DL-homocysteine (mutant enzyme C116S, at 37°C); 0.39 mM for L-cysteine (mutant enzyme C116A, at 37°C); 0.53 mM for L-cysteine (wild type enzyme, at 37°C); 0.63 mM for L-cysteine (mutant enzyme C116H, at 37°C); 0.92 mM for L-methionine (wild type enzyme, at 37°C); 1.42 mM for L-methionine (mutant enzyme C116H, at 37°C); 1.61 mM for DL-homocysteine (mutant enzyme C116A, at 37°C); 1.8 mM for DL-homocysteine (mutant enzyme C116H, at 37°C); 1.82 mM for DL-homocysteine (wild type enzyme, at 37°C); 2.85 mM for L-methionine (mutant enzyme C116A, at 37°C)
kcat: 0.07 s-1 for L-methionine (mutant enzyme C116H, at 37°C); 0.43 s-1 for L-cysteine (mutant enzyme C116A, at 37°C); 0.57 s-1 for L-cysteine (mutant enzyme C116S, at 37°C); 1.46 s-1 for L-methionine (mutant enzyme C116A, at 37°C); 1.74 s-1 for DL-homocysteine (mutant enzyme C116A, at 37°C); 1.77 s-1 for L-methionine (mutant enzyme C116S, at 37°C); 2.27 s-1 for L-cysteine (wild type enzyme, at 37°C); 2.59 s-1 for DL-homocysteine (mutant enzyme C116S, at 37°C); 25.39 s-1 for L-methionine (wild type enzyme, at 37°C); 30 s-1 for DL-homocysteine (mutant enzyme C116H, at 37°C); 43.8 s-1 for L-cysteine (mutant enzyme C116H, at 37°C); 44.84 s-1 for DL-homocysteine (wild type enzyme, at 37°C)
Variants: C116A (the mutant possesses little catalytic activity, while its affinity for each substrate is almost the same as that of the wild type enzyme); C116D (the mutant possesses little catalytic activity, while its affinity for each substrate is almost the same as that of the wild type enzyme); C116E (the mutant possesses little catalytic activity, while its affinity for each substrate is almost the same as that of the wild type enzyme); C116F (the mutant possesses little catalytic activity, while its affinity for each substrate is almost the same as that of the wild type enzyme); C116G (the mutant possesses little catalytic activity, while its affinity for each substrate is almost the same as that of the wild type enzyme); C116H (the mutant possesses little catalytic activity and shows marked increase in activity toward L-cysteine and a decrease in that toward L-methionine); C116I (the mutant possesses little catalytic activity, while its affinity for each substrate is almost the same as that of the wild type enzyme); C116K (the mutant possesses little catalytic activity, while its affinity for each substrate is almost the same as that of the wild type enzyme); C116L (the mutant possesses little catalytic activity, while its affinity for each substrate is almost the same as that of the wild type enzyme); C116M (the mutant possesses little catalytic activity, while its affinity for each substrate is almost the same as that of the wild type enzyme); C116N (the mutant possesses little catalytic activity, while its affinity for each substrate is almost the same as that of the wild type enzyme); C116P (the mutant possesses little catalytic activity, while its affinity for each substrate is almost the same as that of the wild type enzyme); C116Q (the mutant possesses little catalytic activity, while its affinity for each substrate is almost the same as that of the wild type enzyme); C116R (the mutant possesses little catalytic activity, while its affinity for each substrate is almost the same as that of the wild type enzyme); C116S (the mutant possesses little catalytic activity, while its affinity for each substrate is almost the same as that of the wild type enzyme); C116T (the mutant possesses little catalytic activity, while its affinity for each substrate is almost the same as that of the wild type enzyme); C116V (the mutant possesses little catalytic activity, while its affinity for each substrate is almost the same as that of the wild type enzyme); C116W (the mutant possesses little catalytic activity, while its affinity for each substrate is almost the same as that of the wild type enzyme); C116Y (the mutant possesses little catalytic activity, while its affinity for each substrate is almost the same as that of the wild type enzyme)
Subunits: homotetramer
Cloning: expressed in Escherichia coli strain HB101
Purification: DEAE-Toyopearl 650M column chromatography and Sephacryl S-200 HR gel filtration
Names used: L-methionine gamma-lyase; MGL

Ito, S.; Narise, A.; Shimura, S. Identification of a methioninase inhibitor, myrsinoic acid B, from Myrsine seguinii Lev., and its inhibitory activities (2008), Biosci. Biotechnol. Biochem., 72, 2411-2414.
Organisms: Fusobacterium nucleatum, Fusobacterium nucleatum JCM 8532, Porphyromonas gingivalis, Porphyromonas gingivalis W83, Treponema denticola, Treponema denticola ATCC 35405
Protein: strain JCM8532 [Fusobacterium nucleatum, Fusobacterium nucleatum JCM 8532]; strain ATCC35405 [Treponema denticola, Treponema denticola ATCC 35405]
Substrates and products: L-methionine + H2O -> methanethiol + NH3 + 2-oxobutanoate [Fusobacterium nucleatum, Porphyromonas gingivalis, Treponema denticola, Fusobacterium nucleatum JCM 8532, Porphyromonas gingivalis W83, Treponema denticola ATCC 35405]
Cofactors: pyridoxal 5'-phosphate [Fusobacterium nucleatum, Porphyromonas gingivalis, Treponema denticola]
Inhibitors (-): myrsinoic acid B [Fusobacterium nucleatum, Porphyromonas gingivalis, Treponema denticola]
IC50: 0.0105 mM for myrsinoic acid B (in 50 mM Tris-HCl (pH 7.5) containing 0.05 mM pyridoxal 5'-phosphate, at 37°C) [Fusobacterium nucleatum]; 0.0303 mM for myrsinoic acid B (in 50 mM Tris-HCl (pH 7.5) containing 0.05 mM pyridoxal 5'-phosphate, at 37°C) [Treponema denticola]; 0.0824 mM for myrsinoic acid B (in 50 mM Tris-HCl (pH 7.5) containing 0.05 mM pyridoxal 5'-phosphate, at 37°C) [Porphyromonas gingivalis]
Names used: L-methionine-gamma-lyase [Fusobacterium nucleatum, Porphyromonas gingivalis, Treponema denticola]; methioninase [Fusobacterium nucleatum, Porphyromonas gingivalis, Treponema denticola]

Khalaf, S.A.; El-Sayed, A.S. L-methioninase production by filamentous fungi: I-screening and optimization under submerged conditions (2009), Curr. Microbiol., 58, 219-226.
Organisms: Aspergillus carneus, Aspergillus flavipes, Aspergillus niger, Aspergillus ochraceus, Aspergillus oryzae, Aspergillus parasiticus, Aspergillus subolivaceus, Aspergillus tamarii, Cladosporium oxysporum, Fusarium oxysporum, Fusarium solani, Humicola fuscoatra, Microdochium nivale, Mucor racemosus, Penicillium chrysogenum, Penicillium citrinum, Penicillium digitatum, Penicillium egyptiacum, Scopulariopsis brevicaulis, Trichoderma koningii, Aspergillus flavus
Protein: variant Aspergillus flavus columnaris [Aspergillus flavus]
Substrates and products: L-methionine + H2O -> methanethiol + NH3 + 2-oxobutanoate [Aspergillus niger, Penicillium chrysogenum, Aspergillus flavus, Aspergillus oryzae, Penicillium citrinum, Fusarium solani, Aspergillus parasiticus, Fusarium oxysporum, Aspergillus ochraceus, Aspergillus flavipes, Aspergillus carneus, Trichoderma koningii, Scopulariopsis brevicaulis, Microdochium nivale, Aspergillus tamarii, Mucor racemosus, Cladosporium oxysporum, Humicola fuscoatra, Penicillium digitatum, Penicillium egyptiacum, Aspergillus subolivaceus]
Cofactors: pyridoxal 5'-phosphate [Aspergillus niger, Penicillium chrysogenum, Aspergillus flavus, Aspergillus oryzae, Penicillium citrinum, Fusarium solani, Aspergillus parasiticus, Fusarium oxysporum, Aspergillus ochraceus, Aspergillus flavipes, Aspergillus carneus, Trichoderma koningii, Scopulariopsis brevicaulis, Microdochium nivale, Aspergillus tamarii, Mucor racemosus, Cladosporium oxysporum, Humicola fuscoatra, Penicillium digitatum, Penicillium egyptiacum, Aspergillus subolivaceus]
Specific activity: 0.0013 µmol/min/mg (in citrate phosphate buffer, pH 7.0, at 30°C) [Aspergillus parasiticus]; 0.0014 µmol/min/mg (in citrate phosphate buffer, pH 7.0, at 30°C) [Penicillium citrinum, Aspergillus ochraceus, Aspergillus tamarii]; 0.0015 µmol/min/mg (in citrate phosphate buffer, pH 7.0, at 30°C) [Aspergillus oryzae, Cladosporium oxysporum, Aspergillus subolivaceus]; 0.0016 µmol/min/mg (in citrate phosphate buffer, pH 7.0, at 30°C) [Aspergillus flavus]; 0.0017 µmol/min/mg (in citrate phosphate buffer, pH 7.0, at 30°C) [Mucor racemosus, Penicillium digitatum]; 0.0019 µmol/min/mg (in citrate phosphate buffer, pH 7.0, at 30°C) [Aspergillus niger, Penicillium egyptiacum]; 0.002 µmol/min/mg (in citrate phosphate buffer, pH 7.0, at 30°C) [Fusarium oxysporum, Trichoderma koningii, Humicola fuscoatra]; 0.0021 µmol/min/mg (in citrate phosphate buffer, pH 7.0, at 30°C) [Microdochium nivale]; 0.0023 µmol/min/mg (in citrate phosphate buffer, pH 7.0, at 30°C) [Fusarium solani]; 0.0026 µmol/min/mg (in citrate phosphate buffer, pH 7.0, at 30°C) [Penicillium chrysogenum]; 0.0028 µmol/min/mg (in citrate phosphate buffer, pH 7.0, at 30°C) [Aspergillus carneus, Scopulariopsis brevicaulis]; 0.003 µmol/min/mg (in citrate phosphate buffer, pH 7.0, at 30°C) [Aspergillus flavipes]
Names used: L-methioninase [Aspergillus niger, Penicillium chrysogenum, Aspergillus flavus, Aspergillus oryzae, Penicillium citrinum, Fusarium solani, Aspergillus parasiticus, Fusarium oxysporum, Aspergillus ochraceus, Aspergillus flavipes, Aspergillus carneus, Trichoderma koningii, Scopulariopsis brevicaulis, Microdochium nivale, Aspergillus tamarii, Mucor racemosus, Cladosporium oxysporum, Humicola fuscoatra, Penicillium digitatum, Penicillium egyptiacum, Aspergillus subolivaceus]; L-methionine-alpha-deamino-gamma-mercaptomethane-lyase [Aspergillus niger, Penicillium chrysogenum, Aspergillus flavus, Aspergillus oryzae, Penicillium citrinum, Fusarium solani, Aspergillus parasiticus, Fusarium oxysporum, Aspergillus ochraceus, Aspergillus flavipes, Aspergillus carneus, Trichoderma koningii, Scopulariopsis brevicaulis, Microdochium nivale, Aspergillus tamarii, Mucor racemosus, Cladosporium oxysporum, Humicola fuscoatra, Penicillium digitatum, Penicillium egyptiacum, Aspergillus subolivaceus]

Hu, J.; Cheung, N.K. Methionine depletion with recombinant methioninase: in vitro and in vivo efficacy against neuroblastoma and its synergism with chemotherapeutic drugs (2009), Int. J. Cancer, 124, 1700-1706.
Organisms: Pseudomonas putida
Substrates and products: L-methionine + H2O -> methanethiol + NH3 + 2-oxobutanoate
Cofactors: pyridoxal 5'-phosphate
Inhibitors (-): recombinant METase alone inhibits the proliferation of 15/15 NB cell lines in vitro in a dose-dependent manner
Molecular weight: 43000 Da (SDS-PAGE)
Storage: 4°C, 20 mM potassium phosphate buffer (pH 7.4) with 0.02 mM pyridoxal 5'-phosphate, 1 mM EDTA (pH 8.0), 0.01% (v/v) beta-mercaptoethanol containing 0.3 M NaCl, 2 months, enzyme remains stable
Cloning: expressed in Escherichia coli
Purification: QAE-Sepharose column chromatography
Names used: L-methionine gamma-lyase; METase

Han, Q.; Hoffman, R.M. Enzymatic assay for total plasma Cys (2008), Nat. Protoc., 3, 1778-1781.
Organisms: Pseudomonas putida
Substrates and products: L-methionine + H2O => methanethiol + NH3 + 2-oxobutanoate
Cofactors: pyridoxal 5'-phosphate
Names used: METase; methionine alpha,gamma-lyase

Joshi, V.; Joung, J.G.; Fei, Z.; Jander, G. Interdependence of threonine, methionine and isoleucine metabolism in plants: accumulation and transcriptional regulation under abiotic stress (2010), Amino Acids, 39, 933-947.
Organisms: Arabidopsis thaliana
Function: metabolism (involved in methionine metabolism); physiological function (under drought conditions and in reproductive tissue enzyme might play significant role as an alternate route to fulfill increased demand for isoleucine)
Expression: transcription is strongly regulated by exogenous methionine, low sulfate, osmotic stress and availability of threonine or isoleucine; up-regulated (about 50fold induction of enzyme expression in seedlings defective in isocitrate lyase); up-regulated (higher transcript levels in stems and siliques than in leaves)
Localisation: cytoplasm
Variants: knockout mutations, increase of S-methylmethionine and methionine accumulation in leaves under sulfate-limiting growth conditions, increase of free methionine in flowers and seeds under normal growth conditions
Names used: methionine gamma-lyase

Hanniffy, S.B.; Philo, M.; Pelaez, C.; Gasson, M.J.; Requena, T.; Martinez-Cuesta, M.C. Heterologous production of methionine-gamma-lyase from Brevibacterium linens in Lactococcus lactis and formation of volatile sulfur compounds (2009), Appl. Environ. Microbiol., 75, 2326-2332.
Organisms: Brevibacterium linens BL2
Protein: mgl (Q5MQ31)
Substrates and products: L-cystathionine + H2O -> ? (assay at pH 8.0, 37°C); L-cysteine + H2O -> ? (assay at pH 8.0, 37°C); L-cystine + H2O -> ? (assay at pH 8.0, 37°C); L-methionine + H2O -> ? (assay at pH 8.0, 37°C)
Specific activity: recombinant enzyme, substrate L-cystathione, with nisin induction, value from 15 to 65 micromol/min/mg; recombinant enzyme, substrate L-cystine, with nisin induction, value from 21 to 137 micromol/min/mg; recombinant enzyme, substrate L-methionine, with nisin induction, value from 21 to 103 micromol/min/mg; 14 µmol/min/mg (recombinant enzyme, substrate L-cystathionine, without nisin induction); 19 µmol/min/mg (recombinant enzyme, substrate L-cystine or L-methionine, without nisin induction); 60 µmol/min/mg (wild-type enzyme, substrate L-cystathionine, without nisin induction); 90 µmol/min/mg (wild-type enzyme, substrate L-methionine, without nisin induction); 123 µmol/min/mg (wild-type enzyme, substrate L-cystine, without nisin induction)
Molecular weight: 170000 Da (SDS-PAGE)
pH optimum: 8 (assay at)
Temperature optimum: 37 °C (assay at)
Cloning: expression in Lactococcus lactis
Purification: affinity chromatography on nickel-nitrilotriacetic acid resin
Application: nutrition (importance in flavor formation during cheese ripening)
Names used: methionine-gamma-lyase